Left side:
- a hydroperoxy-1,2-diacyl-glycero-3-phosphocholine [a phosphatidylcholine hydroperoxide]: CHEBI:195423; formula C10H19NO10PR2, charge 0; SMILES [2*]C(=O)OC(COC(=O)[1*]OO)COP(=O)([O-])OCC[N+](C)(C)C
- 2 x glutathione [glutathionate(1−)]: CHEBI:57925; formula C10H16N3O6S, charge -1; SMILES [NH3+][C@@H](CCC(=O)N[C@@H](CS)C(=O)NCC(=O)[O-])C(=O)[O-]
Right side:
- a hydroxy-1,2-diacyl-glycero-3-phosphocholine [a hydroxy phosphatidylcholine]: CHEBI:195424; formula C10H19NO9PR2, charge 0; SMILES [2*]C(=O)OC(COC(=O)[1*]O)COP(=O)([O-])OCC[N+](C)(C)C
- glutathione disulfide [glutathione disulfide(2−)]: CHEBI:58297; formula C20H30N6O12S2, charge -2; SMILES [NH3+][C@@H](CCC(=O)N[C@@H](CSSC[C@H](NC(=O)CC[C@H]([NH3+])C(=O)[O-])C(=O)NCC(=O)[O-])C(=O)NCC(=O)[O-])C(=O)[O-]
- H2O [water]: CHEBI:15377; formula H2O, charge 0; SMILES O
Reaction SMILES (left to right): [2*]C(=O)OC(COC(=O)[1*]OO)COP(=O)([O-])OCC[N+](C)(C)C.[NH3+][C@@H](CCC(=O)N[C@@H](CS)C(=O)NCC(=O)[O-])C(=O)[O-].[NH3+][C@@H](CCC(=O)N[C@@H](CS)C(=O)NCC(=O)[O-])C(=O)[O-]>>[2*]C(=O)OC(COC(=O)[1*]O)COP(=O)([O-])OCC[N+](C)(C)C.[NH3+][C@@H](CCC(=O)N[C@@H](CSSC[C@H](NC(=O)CC[C@H]([NH3+])C(=O)[O-])C(=O)NCC(=O)[O-])C(=O)NCC(=O)[O-])C(=O)[O-].[H]O[H]
Status: approved, chemically balanced.

Enzymes curated in Swiss-Prot (9 proteins, 9 organisms):
- Homo sapiens (Human): GPX4, Phospholipid hydroperoxide glutathione peroxidase GPX4 (P36969; physiological direction left-to-right; experimental; PMID:36608588)
- Mus musculus (Mouse): Gpx4, Phospholipid hydroperoxide glutathione peroxidase GPX4 (O70325; physiological direction left-to-right; experimental; PMID:25922076)
- Bos taurus (Bovine): GPX4, Phospholipid hydroperoxide glutathione peroxidase (Q9N2J2; physiological direction left-to-right; by similarity)
- Callithrix jacchus (White-tufted-ear marmoset) (Simia Jacchus): GPX4, Phospholipid hydroperoxide glutathione peroxidase (Q32QL6; physiological direction left-to-right; by similarity)
- Hylobates lar (Lar gibbon) (White-handed gibbon): GPX4, Phospholipid hydroperoxide glutathione peroxidase (Q4AEH1; physiological direction left-to-right; by similarity)
- Macaca fuscata fuscata (Japanese macaque): GPX4, Phospholipid hydroperoxide glutathione peroxidase (Q4AEH0; physiological direction left-to-right; by similarity)
- Pongo pygmaeus (Bornean orangutan): GPX4, Phospholipid hydroperoxide glutathione peroxidase (Q4AEH2; physiological direction left-to-right; by similarity)
- Rattus norvegicus (Rat): Gpx4, Phospholipid hydroperoxide glutathione peroxidase (P36970; physiological direction left-to-right; by similarity)
- Sus scrofa (Pig): GPX4, Phospholipid hydroperoxide glutathione peroxidase (P36968; physiological direction left-to-right; by similarity)

Literature: PMID:36608588

These participants make up RHEA:76731: a hydroperoxy-1,2-diacyl-glycero-3-phosphocholine + 2 glutathione = a hydroxy-1,2-diacyl-glycero-3-phosphocholine + glutathione disulfide + H2O
Specific form of: a hydroperoxide + 2 glutathione = an alcohol + glutathione disulfide + H2O (RHEA:62632)
